EC 1.14.20.14: hapalindole-type alkaloid chlorinase (BRENDA)
Synonyms: ambO5, AmbO5 protein, welO5, WelO5 protein, WelO5*
MetaCyc pathways: 12-epi-fischerindole biosynthesis

Protein in Hapalosiphon welwitschii: A0A067YX61 [Hillwig 2016, Zhu 2017, Zhu 2016, Liu 2018, Hillwig 2014, Mitchell 2016]
Natural substrates and products in Hapalosiphon welwitschii: 12-epi-fischerindole U + 2-oxoglutarate + O2 + chloride -> 12-epi-fischerindole G + succinate + CO2 + H2O [Zhu 2016]; 12-epi-hapalindole C + 2-oxoglutarate + O2 + chloride -> 12-epi-hapalindole E + succinate + CO2 + H2O [Zhu 2016]
Substrates and products in Hapalosiphon welwitschii: 12-epi-fischerindole U + 2-oxoglutarate + O2 + chloride -> 12-epi-fischerindole G + succinate + CO2 + H2O [Hillwig 2016, Liu 2018]; 12-epi-hapalindole C + 2-oxoglutarate + O2 + chloride -> 12-epi-hapalindole E + succinate + CO2 + H2O [Hillwig 2016, Liu 2018]; no activity with hapalindole U, ambiguine H, ambiguine C, ambiguine L, ambiguine I, ambiguine E [Hillwig 2016]; 12-epi-fischerindole U + 2-oxoglutarate + O2 + chloride -> 12-epi-fischerindole G + succinate + CO2 + H2O (WelO5* from Hapalosiphon welwitschii IC-52-3 exhibits an enhanced specificity towards 12-epi-hapalindole C, a substrate poorly processed by WelO5 from Hapalosiphon welwitschii UTEX B1830, while maintaining its fidelity towards 12-epi-fischerindole U as WelO5) [Zhu 2017]; 12-epi-fischerindole U + 2-oxoglutarate + O2 + chloride -> 12-epi-fischerindole G + succinate + CO2 + H2O (WelO5* from Hapalosiphon welwitschii IC-52-3 exhibits an enhanced specificity towards 12-epi-hapalindole C, a substrate poorly processed by WelO5 from Hapalosiphon welwitschii UTEX B1830, while maintaining its fidelity towards 12-epifischerindole U as WelO5) [Zhu 2017]; 12-epi-hapalindole C + 2-oxoglutarate + O2 + chloride -> 12-epi-hapalindole E + succinate + CO2 + H2O (WelO5* from Hapalosiphon welwitschii IC-52-3 exhibits an enhanced specificity towards 12-epi-hapalindole C, a substrate poorly processed by WelO5 from Hapalosiphon welwitschii UTEX B1830, while maintaining its fidelity towards 12-epi-fischerindole U as WelO5) [Zhu 2017]; 12-epi-hapalindole C + 2-oxoglutarate + O2 + chloride -> 12-epi-hapalindole E + succinate + CO2 + H2O (WelO5* from Hapalosiphon welwitschii IC-52-3 exhibits an enhanced specificity towards 12-epi-hapalindole C, a substrate poorly processed by WelO5 from Hapalosiphon welwitschii UTEX B1830, while maintaining its fidelity towards 12-epifischerindole U as WelO5) [Zhu 2017]; 12-epi-fischerindole U + 2-oxoglutarate + O2 + bromide -> 13R-bromo-12-epi-fischerindole U + succinate + CO2 + H2O (pre-saturating the WelO5 active site with a non-native bromide anion is found to be critical to the highly selective in vitro transfer of bromine, instead of chlorine) [Zhu 2016]; 12-epi-fischerindole U + 2-oxoglutarate + O2 + chloride -> 12-epi-fischerindole G + succinate + CO2 + H2O (the rate of conversion of 12-epi-hapalindole C to 12-epi-hapalindole E by WelO5 is less than that for conversion of 12-epi-fischerindole U to 12-epi-fischerindole G. 12-epi-fischerindole U is the preferred substrate) [Hillwig 2014]
Substrates and products in Hapalosiphon welwitschii: 12-epi-hapalindole C + 2-oxoglutarate + O2 + chloride -> 12-epi-hapalindole E + succinate + CO2 + H2O (the rate of conversion of 12-epi-hapalindole C to 12-epi-hapalindole E by WelO5 is less than that for conversion of 12-epi-fischerindole U to 12-epi-fischerindole G. 12-epi-fischerindole U is the preferred substrate) [Hillwig 2014]
Metals and ions in Hapalosiphon welwitschii: Fe2+ (iron(II)-dependent enzyme) [Zhu 2017]; Fe2+ (Fe2+-dependent enzyme) [Hillwig 2014]; Fe2+ (Asp166 coordinates Fe(II)) [Mitchell 2016]
Activators (+) in Hapalosiphon welwitschii: apo-WelO5 depleted of divalent metal ions can be rapidly activated aerobically with freshly prepared solutions of (NH4)2Fe(SO4)2, alpha-ketoglutarate and NaCl in a nitrogen-purged HEPES buffer [Hillwig 2014]
Inhibitors (-) in Hapalosiphon welwitschii: Co2+ (completely abolishes activity of WelO5 toward 12-epi-fischerindole U) [Hillwig 2014]; Cu2+ (completely abolishes activity of WelO5 toward 12-epi-fischerindole U) [Hillwig 2014]; Mn2+ (completely abolishes activity of WelO5 toward 12-epi-fischerindole U) [Hillwig 2014]; Ni2+ (completely abolishes activity of WelO5 toward 12-epi-fischerindole U) [Hillwig 2014]
kcat in Hapalosiphon welwitschii: 0.73 s-1 for 12-epi-hapalindole C (pH and temperature not specified in the publication) [Hillwig 2016]; 1.8 s-1 for 12-epi-fischerindole U (pH and temperature not specified in the publication) [Hillwig 2016]
Function in Hapalosiphon welwitschii: metabolism (the enzyme is involved in welwitindolinone biosynthesis) [Zhu 2016, Hillwig 2014]
Variants in Hapalosiphon welwitschii: generation of a pair of chimeric proteins by fusing the N-terminal WelO5 (aa1-145) from Hapalosiphon welwitschii UTEX B 1830 with C-terminal AmbO5 (aa146-290) from Fischerella ambigua to give WelO5AmbO5 and vice versa to give AmbO5WelO5. WelO5AmbO5 is able to convert ambiguine C to ambiguine B, albeit at a lower efficiency comparing with wild-type AmbO5, whereas AmbO5WelO5 shows no measurable activity towards ambiguine C under identical assay conditions. This result implicates the C-terminal residues of AmbO5 may play a role on its broadened substrate scope [Hillwig 2016]; a WelO5-variant is constructed by swapping the residues 215-232 of WelO5 from Hapalosiphon welwitschii UTEX B1830 to those of WelO5* of Hapalosiphon welwitschii IC-52-3. The variant displays a noticeably enhanced activity towards 12-epi-hapalindole C. The activity of WelO5-var towards 12-epi-hapalindole C is elevated to a comparable level as the wild type WelO5* from Hapalosiphon welwitschii IC-52-3, while retaining its fidelity towards 12-epi-fischerindole U [Zhu 2017]; H259F (mutant enzyme lacks chlorination activity on 12-epi-fischerindole U) [Hillwig 2014]; G166D (2.5 A resolution structure of G166D WelO5 in complex with 12-epi-fischerindole U shows that Asp166 coordinates FeII and the substrate location observed in wilde-type enzyme WelO5 is retained in the variant enzyme) [Mitchell 2016]
pH optimum in Hapalosiphon welwitschii: 7.4 (assay at) [Liu 2018]; 7.5 (assay at) [Mitchell 2016]
Temperature optimum in Hapalosiphon welwitschii: 30 °C (assay at) [Liu 2018, Hillwig 2014, Mitchell 2016]
Crystal structure in Hapalosiphon welwitschii: hanging drop vapor diffusion method, 2.4 A resolution X-ray crystal structure of WelO5, in complex with its welwitindolinone precursor substrate, 12-epi-fischerindole U and 2.5 A resolution structure of mutant G166D in complex with 12-epi-fischerindole U [Mitchell 2016]
Cloning in Hapalosiphon welwitschii: heterologous expressions as a N-terminal hepta-His-tagged enzyme in Escherichia coli [Zhu 2017]; overexpression in Escherichia coli [Liu 2018]; recombinant WelO5 with an N-terminal His7 tag is overexpressed in Escherichia coli [Hillwig 2014]
Application in Hapalosiphon welwitschii: medicine (synthesis of 13R-bromo-12-epi-fischerindole U, which is selective against the gram-positive bacterium Staphylococcus aureus) [Zhu 2016]
Names used in Hapalosiphon welwitschii: WelO5 protein [Hillwig 2016]; welO5 [Zhu 2017, Zhu 2016, Liu 2018, Hillwig 2014, Mitchell 2016]; WelO5* [Zhu 2017]

Protein in Fischerella ambigua: A0A076NA91 [Hillwig 2016]; A0A1L1YPD7 [Liu 2018]
Substrates and products in Fischerella ambigua: 12-epi-fischerindole U + 2-oxoglutarate + O2 + chloride -> 12-epi-fischerindole G + succinate + CO2 + H2O [Hillwig 2016, Liu 2018]; 12-epi-hapalindole C + 2-oxoglutarate + O2 + chloride -> 12-epi-hapalindole E + succinate + CO2 + H2O [Hillwig 2016, Liu 2018]; ambiguine C + 2-oxoglutarate + O2 + chloride -> ambiguine B + succinate + CO2 + H2O [Hillwig 2016, Liu 2018]; ambiguine H + 2-oxoglutarate + O2 + chloride -> ambiguine A + succinate + CO2 + H2O [Hillwig 2016, Liu 2018]; ambiguine I + 2-oxoglutarate + O2 + chloride -> ambiguine E + succinate + CO2 + H2O [Hillwig 2016, Liu 2018]; ambiguine L + 2-oxoglutarate + O2 + chloride -> ambiguine K + succinate + CO2 + H2O [Hillwig 2016, Liu 2018]; hapalindole U + 2-oxoglutarate + O2 + chloride -> hapalindole G + succinate + CO2 + H2O [Hillwig 2016, Liu 2018]
kcat in Fischerella ambigua: 0.21 s-1 for hapalindole U (pH and temperature not specified in the publication) [Hillwig 2016]; 0.67 s-1 for ambiguine L (pH and temperature not specified in the publication) [Hillwig 2016]; 0.68 s-1 for ambiguine H (pH and temperature not specified in the publication) [Hillwig 2016]; 0.68 s-1 for ambiguine I (pH and temperature not specified in the publication) [Hillwig 2016]; 0.7 s-1 for ambiguine C (pH and temperature not specified in the publication) [Hillwig 2016]; 0.71 s-1 for 12-epi-hapalindole C (pH and temperature not specified in the publication) [Hillwig 2016]; 1.7 s-1 for 12-epi-fischerindole U (pH and temperature not specified in the publication) [Hillwig 2016]
Variants in Fischerella ambigua: generation of a pair of chimeric proteins by fusing the N-terminal WelO5 (aa1-145) from Hapalosiphon welwitschii UTEX B 1830 with C-terminal AmbO5 (aa146-290) from Fischerella ambigua to give WelO5AmbO5 and vice versa to give AmbO5WelO5. WelO5AmbO5 is able to convert ambiguine C to ambiguine B, albeit at a lower efficiency comparing with wild-type AmbO5, whereas AmbO5WelO5 shows no measurable activity towards ambiguine C under identical assay conditions. This result implicates the C-terminal residues of AmbO5 may play a role on its broadened substrate scope [Hillwig 2016]
pH optimum in Fischerella ambigua: 7.4 (assay at) [Liu 2018]
Temperature optimum in Fischerella ambigua: 30 °C (assay at) [Liu 2018]
Cloning in Fischerella ambigua: overexpression in Escherichia coli [Liu 2018]
Names used in Fischerella ambigua: AmbO5 protein [Hillwig 2016]; ambO5 [Liu 2018]

Protein in Hapalosiphon welwitschii UTEX B 1830: A0A067YX61 [Hillwig 2016, Zhu 2017, Zhu 2016, Liu 2018, Hillwig 2014, Mitchell 2016]
Natural substrates and products in Hapalosiphon welwitschii UTEX B 1830: 12-epi-fischerindole U + 2-oxoglutarate + O2 + chloride -> 12-epi-fischerindole G + succinate + CO2 + H2O [Zhu 2016]; 12-epi-hapalindole C + 2-oxoglutarate + O2 + chloride -> 12-epi-hapalindole E + succinate + CO2 + H2O [Zhu 2016]
Substrates and products in Hapalosiphon welwitschii UTEX B 1830: 12-epi-fischerindole U + 2-oxoglutarate + O2 + chloride -> 12-epi-fischerindole G + succinate + CO2 + H2O [Hillwig 2016, Liu 2018]; 12-epi-hapalindole C + 2-oxoglutarate + O2 + chloride -> 12-epi-hapalindole E + succinate + CO2 + H2O [Hillwig 2016, Liu 2018]; no activity with hapalindole U, ambiguine H, ambiguine C, ambiguine L, ambiguine I, ambiguine E [Hillwig 2016]; 12-epi-fischerindole U + 2-oxoglutarate + O2 + chloride -> 12-epi-fischerindole G + succinate + CO2 + H2O (WelO5* from Hapalosiphon welwitschii IC-52-3 exhibits an enhanced specificity towards 12-epi-hapalindole C, a substrate poorly processed by WelO5 from Hapalosiphon welwitschii UTEX B1830, while maintaining its fidelity towards 12-epifischerindole U as WelO5) [Zhu 2017]; 12-epi-hapalindole C + 2-oxoglutarate + O2 + chloride -> 12-epi-hapalindole E + succinate + CO2 + H2O (WelO5* from Hapalosiphon welwitschii IC-52-3 exhibits an enhanced specificity towards 12-epi-hapalindole C, a substrate poorly processed by WelO5 from Hapalosiphon welwitschii UTEX B1830, while maintaining its fidelity towards 12-epifischerindole U as WelO5) [Zhu 2017]; 12-epi-fischerindole U + 2-oxoglutarate + O2 + bromide -> 13R-bromo-12-epi-fischerindole U + succinate + CO2 + H2O (pre-saturating the WelO5 active site with a non-native bromide anion is found to be critical to the highly selective in vitro transfer of bromine, instead of chlorine) [Zhu 2016]; 12-epi-fischerindole U + 2-oxoglutarate + O2 + chloride -> 12-epi-fischerindole G + succinate + CO2 + H2O (the rate of conversion of 12-epi-hapalindole C to 12-epi-hapalindole E by WelO5 is less than that for conversion of 12-epi-fischerindole U to 12-epi-fischerindole G. 12-epi-fischerindole U is the preferred substrate) [Hillwig 2014]; 12-epi-hapalindole C + 2-oxoglutarate + O2 + chloride -> 12-epi-hapalindole E + succinate + CO2 + H2O (the rate of conversion of 12-epi-hapalindole C to 12-epi-hapalindole E by WelO5 is less than that for conversion of 12-epi-fischerindole U to 12-epi-fischerindole G. 12-epi-fischerindole U is the preferred substrate) [Hillwig 2014]

Protein in Fischerella ambigua UTEX 1903: A0A1L1YPD7 [Liu 2018]
Substrates and products in Fischerella ambigua UTEX 1903: 12-epi-fischerindole U + 2-oxoglutarate + O2 + chloride -> 12-epi-fischerindole G + succinate + CO2 + H2O [Liu 2018]; 12-epi-hapalindole C + 2-oxoglutarate + O2 + chloride -> 12-epi-hapalindole E + succinate + CO2 + H2O [Liu 2018]; ambiguine C + 2-oxoglutarate + O2 + chloride -> ambiguine B + succinate + CO2 + H2O [Liu 2018]; ambiguine H + 2-oxoglutarate + O2 + chloride -> ambiguine A + succinate + CO2 + H2O [Liu 2018]; ambiguine I + 2-oxoglutarate + O2 + chloride -> ambiguine E + succinate + CO2 + H2O [Liu 2018]

Protein in Hapalosiphon welwitschii IC-52-3: studied in [Zhu 2017]
Substrates and products in Hapalosiphon welwitschii IC-52-3: 12-epi-fischerindole U + 2-oxoglutarate + O2 + chloride -> 12-epi-fischerindole G + succinate + CO2 + H2O (WelO5* from Hapalosiphon welwitschii IC-52-3 exhibits an enhanced specificity towards 12-epi-hapalindole C, a substrate poorly processed by WelO5 from Hapalosiphon welwitschii UTEX B1830, while maintaining its fidelity towards 12-epi-fischerindole U as WelO5) [Zhu 2017]; 12-epi-hapalindole C + 2-oxoglutarate + O2 + chloride -> 12-epi-hapalindole E + succinate + CO2 + H2O (WelO5* from Hapalosiphon welwitschii IC-52-3 exhibits an enhanced specificity towards 12-epi-hapalindole C, a substrate poorly processed by WelO5 from Hapalosiphon welwitschii UTEX B1830, while maintaining its fidelity towards 12-epi-fischerindole U as WelO5) [Zhu 2017]

References:
[Hillwig 2016] Hillwig, M.L.; Zhu, Q.; Ittiamornkul, K.; Liu, X. Discovery of a promiscuous non-heme iron halogenase in ambiguine alkaloid biogenesis implication for an evolvable enzyme family for late-stage halogenation of aliphatic carbons in small molecules (2016), Angew. Chem. Int. Ed. Engl., 55, 5780-5784 .
[Zhu 2017] Zhu, Q.; Liu, X. Characterization of non-heme iron aliphatic halogenase WelO5* from Hapalosiphon welwitschii IC-52-3 Identification of a minimal protein sequence motif that confers enzymatic chlorination specificity in the biosynthesis (2017), Beilstein J. Org. Chem., 13, 1168-1173 .
[Zhu 2016] Zhu, Q.; Hillwig, M.L.; Doi, Y.; Liu, X. Aliphatic halogenase enables late-stage C-H functionalization selective synthesis of a brominated Fischerindole alkaloid with enhanced antibacterial activity (2016), ChemBioChem, 17, 466-470 .
[Liu 2018] Liu, X. In vitro analysis of cyanobacterial nonheme iron-dependent aliphatic halogenases WelO5 and AmbO5 (2018), Methods Enzymol., 604, 389-404 .
[Hillwig 2014] Hillwig, M.L.; Liu, X. A new family of iron-dependent halogenases acts on freestanding substrates (2014), Nat. Chem. Biol., 10, 921-923 .
[Mitchell 2016] Mitchell, A.J.; Zhu, Q.; Maggiolo, A.O.; Ananth, N.R.; Hillwig, M.L.; Liu, X.; Boal, A.K. Structural basis for halogenation by iron- and 2-oxo-glutarate-dependent enzyme WelO5 (2016), Nat. Chem. Biol., 12, 636-640 .